Reaction: pentadecanoate + H(+) + cholesterol = Cholest-5-En-3B-Yl (Pentadecanoate) + H2O
Mass and charge balanced.
Compounds:
- pentadecanoate (MNXM12597; chebi:78795), C15H29O2, charge -1, SMILES CCCCCCCCCCCCCCC(=O)[O-]
- H(+) (MNXM1; mnx:PROTON), H, charge 1, SMILES [H+]
- cholesterol (MNXM726122; chebi:16113), C27H46O, charge 0, SMILES CC(C)CCC[C@@H](C)[C@H]1CC[C@H]2[C@@H]3CC=C4C[C@@H](O)CC[C@]4(C)[C@H]3CC[C@]12C
- Cholest-5-En-3B-Yl (Pentadecanoate) (MNXM744574; biggM:M01506), C42H74O2, charge 0, SMILES CCCCCCCCCCCCCCC(=O)O[C@H]1CC[C@@]2(C)C(=CCC3C4CCC([C@H](C)CCCC(C)C)[C@@]4(C)CCC32)C1
- H2O (WATER; mnx:WATER), H2O, charge 0, SMILES [H]O[H]

The same reaction in each source database:
- BiGG: H+ + Chsterol c + Pentadecanoate  C150  C15H29O2 = H2O H2O + Cholest-5-En-3B-Yl (Pentadecanoate)
- VMH: Water + Cholest-5-En-3B-Yl (Pentadecanoate) => h + cholesterol + pentadecanoate

Names: Steryl-Ester Acylhydrolase

Source identifiers: BiGG HMR_3690, VMH HMR_3544, VMH HMR_3690
MetaNetX MNXR158772
